Pathway: tetrahydrofolate interconversion
Organism: Porphyromonas gingivalis (strain ATCC BAA-308 / W83)

Class: One-carbon metabolism

Member: Formate--tetrahydrofolate ligase, gene fhs (PG_1321), UniProt Q7MUZ8, EC 6.3.4.3
  (6S)-5,6,7,8-tetrahydrofolate + formate + ATP = (6R)-10-formyltetrahydrofolate + ADP + phosphate [RHEA:20221]
  Evidence for the pathway: by sequence model
Member: Bifunctional protein FolD, gene folD (PG_1116), UniProt Q7MVE9, EC 1.5.1.5, 3.5.4.9
  (6R)-5,10-methylene-5,6,7,8-tetrahydrofolate + NADP(+) = (6R)-5,10-methenyltetrahydrofolate + NADPH [RHEA:22812]
  (6R)-5,10-methenyltetrahydrofolate + H2O = (6R)-10-formyltetrahydrofolate + H(+) [RHEA:23700]
  Function: Catalyzes the oxidation of 5,10-methylenetetrahydrofolate to 5,10-methenyltetrahydrofolate and then the hydrolysis of 5,10-methenyltetrahydrofolate to 10-formyltetrahydrofolate.
  Evidence for the pathway: by sequence model
Member: Serine hydroxymethyltransferase, gene glyA (PG_0042), UniProt Q7MXW0, EC 2.1.2.1
  (6R)-5,10-methylene-5,6,7,8-tetrahydrofolate + glycine + H2O = (6S)-5,6,7,8-tetrahydrofolate + L-serine [RHEA:15481]
  Cofactors: pyridoxal 5'-phosphate
  Location: Cytoplasm
  Evidence for the pathway: by sequence model
